# O157-antigen biosynthesis glycosyltransferase
KEGG ortholog K23132
Symbol: wbdP

Pathways
O-Antigen repeat unit biosynthesis (map00542)

Functional classification
KEGG Orthology (KO) > Brite Hierarchies > Protein families: metabolism > Lipopolysaccharide biosynthesis proteins
Lipopolysaccharide biosynthesis proteins > O-antigen repeat unit

Cross-references
COG: COG0438
CAZy: GT4

References
Wang L and Reeves PR. Organization of Escherichia coli O157 O antigen gene cluster and identification of its specific genes. Infect Immun 66:3545-51 (1998) PMID:9673232
